St8sia3 (MGI:MGI:106019)
GO-CAM causal activity model. Organism: Mus musculus.

Annotated activities:
- St8sia3 has alpha-N-acetylneuraminate alpha-2,8-sialyltransferase activity [PMID 7782326]